# ACR
Organism: Homo sapiens
Identifier: P10323
Protein name: Acrosin

Regulation collected from pathway and interaction resources:
- E2F4 (Transcription factor E2F4) activates ACR [ACSN, SPIKE; PMID 15782160, 18319725]
- SERPINA5 (Plasma serine protease inhibitor) inhibits ACR [HPRD, Wang; PMID 7521127]
- YY1 (Transcriptional repressor protein YY1) induces transcription of ACR [ExTRI, NTNU.Curated; PMID 10208876, 11500964]
- CREM (cAMP-responsive element modulator) induces transcription of ACR [TRRUST, DoRothEA confidence D; PMID 11500964]
- SREBF2 (Sterol regulatory element-binding protein 2) induces transcription of ACR [ExTRI, NTNU.Curated, TFactS; PMID 15572673]

Intercellular roles and location: ecm, intracellular, receptor, secreted